P-TEFb complex (P-TEFb complex [nucleoplasm])
Signalling relations curated in SPIKE. Organism: Homo sapiens.

- Complex with members: CDK9, CCNT1, CCNT2
- Upstream: BRD4 activates (+) P-TEFb complex by physical interaction, acting on CDK9 [Jang 2005, PMID 16109376]
- Downstream: P-TEFb complex activates (+) RNA polymerase II by phosphorylation, acting on POLR2A [Price 2000, PMID 10733565] [Sano 2004, PMID 15514168]
- Downstream: P-TEFb complex activates (+) RB1 by phosphorylation [Simone 2002, PMID 12037672]